Curated chemical-gene interactions, Comparative Toxicogenomics Database
Organism: Homo sapiens

The compound results in decreased expression of mRNA:
- CCND1, CCNE1, CDK2, CDK4, CFLAR, MADD, MCL1 (PMID 26694491)

The compound results in increased expression of mRNA:
- BCL2, CDKN1A, E2F1, TNFRSF10B (PMID 26694491)

The compound results in decreased expression of protein:
- CCND1 (PMID 26694491)

The compound results in increased expression of protein:
- CDKN1A (PMID 26694491)

Effects on cell and tissue processes:
- the compound results in increased negative regulation of mitotic cell cycle, in Breast, Cell Line, Tumor (PMID 26694491)
- the compound results in increased positive regulation of apoptotic process, in Breast, Cell Line, Tumor (PMID 26694491)
- the compound results in increased positive regulation of ERK1 and ERK2 cascade, in Breast, Cell Line, Tumor (PMID 26694491)
- the compound results in increased positive regulation of JNK cascade, in Breast, Cell Line, Tumor (PMID 26694491)
- the compound results in increased positive regulation of p38MAPK cascade, in Breast, Cell Line, Tumor (PMID 26694491)
- the compound results in increased regulation of cell cycle, in Breast, Cell Line, Tumor (PMID 26694491)

Compound: cardanol (MeSH C038590)
